# GluK4
Class: ligand-gated ion channel
Family: Ionotropic glutamate receptors
Genes: human GRIK4; mouse Grik4; rat Grik4

Ligands:
1. SYM2081 (agonist, full agonist, non-selective; human)
2. [3H]SYM2081 (agonist, full agonist, non-selective; human)
3. [3H]kainate (agonist, full agonist, non-selective; human)
4. domoic acid (agonist, full agonist, non-selective; human)
5. dysiherbaine (agonist, full agonist, non-selective; human)
6. kainate (agonist, full agonist, non-selective; human)